Organism: Pseudomonas aeruginosa PAO1
Location: Cell inner membrane; Multi-pass membrane protein
General function: Involved in transporter activity
Specific function: Required for the activity of the bacterial periplasmic transport system of putrescine

Protein: Putrescine transport system permease protein potI (potI, PA0304)